small acid-soluble spore protein O (minor)
KEGG ortholog K06432
Symbol: sspO, cotK

Functional classification:
KEGG Orthology (KO) > Not Included in Pathway or Brite > Unclassified: signaling and cellular processes > Cell growth

Genes in model organisms:
Bacillus subtilis subsp. subtilis 168: sspO

Cross-references:
COG: COG5860

References:
Henriques AO et al. CotM of Bacillus subtilis, a member of the alpha-crystallin family of stress proteins, is induced during development and participates in spore outer coat formation. J Bacteriol 179:1887-97 (1997) PMID:9068633
